Drug group: Biperiden
KEGG drug group DG00852

## Class
- Neuropsychiatric agent
- DG01491  Muscarinic cholinergic receptor antagonist
- DG01745  Anticholinergic antiparkinson agent
- DG01967  Antiparkinson agent

## Members
- D00779  Biperiden (JAN/USP/INN)
- D02246  Biperiden hydrochloride (JP19/USP)  <JP>
- D02247  Biperiden lactate (JAN/USP)  <JP>

## Comment
- ATC code: N04AA02
